MNXR143218: Mannose inositol P 2 ceramide ceramide 3 26C phospholipase C

Reaction: Mannose inositol P 2 ceramide ceramide 3 26C (yeast specific) (MNXM19196) + 100 H2O (WATER) = 100 Ceramide 3 Phytosphingosinen C260OH (MNXM5081) + 100 Mannose inositol P 2 (MNXM5816)
Not balanced or not checked.
Compounds:
- Mannose inositol P 2 ceramide ceramide 3 26C (yeast specific) (MNXM19196; biggM:mip2c326_SC)
- H2O (WATER; mnx:WATER), H2O, charge 0, SMILES [H]O[H]
- Ceramide 3 Phytosphingosinen C260OH (MNXM5081; biggM:cer3_26)
- Mannose inositol P 2 (MNXM5816; biggM:man2mi1p__D)

The same reaction in each source database:
- BiGG MIP2C326PLC_SC (Mannose inositol P 2 ceramide ceramide 3 26C phospholipase C): H+ + Ceramide 3  Phytosphingosinen C260OH  C44H89NO5 + Mannose  inositol P 2 C18H31O22P2 = H2O H2O + 0.01 Mannose  inositol P 2 ceramide  ceramide 3  26C   yeast specific C6200H11900N100O2600P200
